Thiamine Metabolism in Klebsiella pneumoniae subsp. pneumoniae MGH 78578
Subsystem of iYL1228, a genome-scale metabolic model of Klebsiella pneumoniae subsp. pneumoniae MGH 78578. It holds 1 reaction and 1 gene.

reaction | equation | compartment | EC | gene rule | PMID
TMN: Thiaminase | H2O + Thiamin → 4-Amino-5-hydroxymethyl-2-methylpyrimidine + 4-Methyl-5-(2-hydroxyethyl)-thiazole + H+ | cytosol | 3.5.99.2 | KPN_01799 | -